MetaCyc pathway: poly(ribitol phosphate) wall teichoic acid biosynthesis I (B. subtilis)

18 reactions in ModelSEED biochemistry, ordered through shared intermediates.

1. rxn00297 | UDP-N-acetyl-D-glucosamine 2-epimerase | UDP-N-acetylglucosamine <=> UDP-N-acetyl-D-mannosamine | EC 5.1.3.14; dG'0 -0.6 +/- 0.0 kcal/mol (openTECR)
2. rxn03852 | UDP-N-acetyl-D-mannosamine:N-acetyl-beta-D-glucosaminyldiphosphoundecaprenol beta-1,4-N-acetylmannosaminyltransferase | UDP-N-acetyl-D-mannosamine + Undecaprenyl diphospho N-acetyl-glucosamine <=> UDP + H+ + N-Acetyl-beta-D-mannosaminyl-1,4-N-acetyl-D- glucosaminyldiphosphoundecaprenol | EC 2.4.1.187; dG'0 -2.1 +/- 0.5 kcal/mol (eQuilibrator)
3. rxn27283 | TEICHOICSYN3-RXN.c | CDPglycerol + N-Acetyl-beta-D-mannosaminyl-1,4-N-acetyl-D- glucosaminyldiphosphoundecaprenol <=> CMP + H+ + prenyl-P-P-GlcNAc-ManNAc-P-Gro | EC 2.7.8.-, 2.7.8.44
4. rxn41473 | unnamed reaction | CDP-ribitol + prenyl-P-P-GlcNAc-ManNAc-P-Gro <=> CMP + H+ + 4-O-[1-D-ribitylphospho-(2R)-1-glycerophospho]-N-acetyl-beta-D-mannosaminyl-(1->4)-N-acetyl-alpha-D-glucosaminyl-diphospho-ditrans,octacis-undecaprenol | EC 2.7.8.46
5. rxn43572 | unnamed reaction | CDP-ribitol + 4-O-[1-D-ribitylphospho-(2R)-1-glycerophospho]-N-acetyl-beta-D-mannosaminyl-(1->4)-N-acetyl-alpha-D-glucosaminyl-diphospho-ditrans,octacis-undecaprenol <=> CMP + H+ + CPD-19308 | EC 2.7.8.47
6. rxn45930 | unnamed reaction | UDP-glucose + CPD-19308 <=> UDP + H+ + CPD-19309 | EC 2.4.1.53
7. rxn43450 | unnamed reaction | H2O [inside] + ATP [inside] + CPD-19309 [inside] => ADP [inside] + Phosphate [inside] + H+ [inside] + CPD-19309 [outside] | dG'0 -6.3 +/- 0.1 kcal/mol (eQuilibrator)
8. rxn45447 | unnamed reaction | 1-Phosphatidyl-2-O-D-Ala-Glycerol + CPD-19309 <=> L-1-PHOSPHATIDYL-GLYCEROL + CPD-19310
9. rxn42944 | unnamed reaction | L-1-PHOSPHATIDYL-GLYCEROL + D-Ala-DltC <=> ACP + 1-Phosphatidyl-2-O-D-Ala-Glycerol | EC 2.3.1.M31
10. rxn00621 | CTP:sn-glycerol-3-phosphate cytidylyltransferase | CTP + H+ + Glycerol-3-phosphate <=> PPi + CDPglycerol | EC 2.7.7.39; dG'0 -1.5 +/- 0.5 kcal/mol (eQuilibrator)
11. rxn01112 | D-Ribitol-5-phosphate:NAD+ 2-oxidoreductase | NAD + Ribitol 5-phosphate <=> NADH + H+ + D-Ribulose5-phosphate | EC 1.1.1.137; dG'0 6.9 +/- 0.5 kcal/mol (eQuilibrator)
12. rxn01113 | D-Ribitol-5-phosphate:NADP+ 2-oxidoreductase | NADP + Ribitol 5-phosphate <=> NADPH + H+ + D-Ribulose5-phosphate | EC 1.1.1.137, 1.1.1.405; dG'0 6.9 +/- 0.5 kcal/mol (eQuilibrator)
13. rxn02089 | CTP:D-ribitol-5-phosphate cytidylyltransferase | CTP + H+ + Ribitol 5-phosphate <=> PPi + CDP-ribitol | EC 2.7.7.40; dG'0 -3.0 +/- 0.5 kcal/mol (eQuilibrator)
14. rxn08040 | UDP-N-acetyl-D-glucosamine:undecaprenyl-phosphate N-acetyl-D-glucosamine phosphotransferase | UDP-N-acetylglucosamine + Undecaprenylphosphate <=> UMP + Undecaprenyl diphospho N-acetyl-glucosamine | EC 2.7.8.33
15. rxn19774 | WecA | UDP-N-acetylglucosamine + di-trans,poly-cis-Undecaprenyl phosphate <=> UMP + Undecaprenyl diphospho N-acetyl-glucosamine | EC 2.7.8.33
16. rxn20778 | D-ribitol-5-phosphate:NAD(P)+ 2-oxidoreductase | Ribitol 5-phosphate + NAD-P-OR-NOP <=> H+ + D-Ribulose5-phosphate + NADH-P-OR-NOP | EC 1.1.1.137
17. rxn47312 | unnamed reaction | ATP + D-Alanine + ACP <=> PPi + AMP + D-Ala-DltC | EC 6.2.1.54
18. rxn48016 | unnamed reaction | H2O + GlcNAc-(1->4)-MurNAc-pentapeptide-diphosphoundecaprenol + CPD-19310 <=> 2 H+ + Bactoprenyl diphosphate + di-trans,poly-cis-Undecaprenyl phosphate + Rbo-P-Teichoic-Bacillus-peptidoglycan

Classes: Teichoic Acid Biosynthesis; Cell Wall Biosynthesis; Cell Structure Biosynthesis